yxjC-scoAB-yxjF
Bacillus subtilis 168, DBTBS 4.1

Genes; Synonyms; Direction; Genome position; function, COG ID and conserved groups, where given
yxjC; -; 4002716..4004134; COG2610GE
scoA; yxjD; -; 4001976..4002692; COG1788I
scoB; yxjE; -; 4001329..4001979; COG2057I
yxjF; -; 4000539..4001312; COG1028IQR
Operon evidence: Northern blotting (3.8 kb transcript)
Reference: Eichenberger P, et al. (2003), Yoshida K, et al. (2000), BSORF
Comments:
Binding factor
Regulation; Location; Absolute position; Binding seq.(cis-element); Experimental evidence
CcpA; Negative; +32:+54; 4004156..4004178; TTTTTGTAAACGCTTTCTAGTTC
Miwa Y, et al. (2000): RG
SigE; Promoter; -36:+6; 4004204..4004245; ATCGGAATAGTTGGCCCACGCTTCTCGTACATATGGAAAGGG
Eichenberger P, et al. (2003): AR, 5'-RACE-PCR
Terminator sequence; Absolute position; Position from stop codon; Free energy [kcal/mol]
Downstream of
AAAAACACACTTGCTCCGCTAGGGAATCAAGTGTGTTTTTTTCTTTGCTT >>>>>>>>>>>> <<<<<<<<<<<<<
yxjF
